MNXR188998: USHD HP

Reaction: UMP + LipidX HP = UDP-2(3-hydroxyoctadecanoyl)-3(3-hydroxypalmetoyl)glucosamine + H2O
Not balanced or not checked.
Compounds:
- UMP (MNXM1104823; chebi:57865), C9H11N2O9P, charge -2, SMILES O=C1C=CN([C@@H]2O[C@H](COP(=O)([O-])[O-])[C@@H](O)[C@H]2O)C(=O)N1
- LipidX HP (MNXM12123; biggM:lipidX_HP)
- UDP-2(3-hydroxyoctadecanoyl)-3(3-hydroxypalmetoyl)glucosamine (MNXM13209; biggM:u23ga_HP)
- H2O (WATER; mnx:WATER), H2O, charge 0, SMILES [H]O[H]

The same reaction in each source database:
- BiGG USHD_HP (USHD HP): 2 H+ + UMP C9H11N2O9P + LipidX HP = H2O H2O + UDP-2(3-hydroxyoctadecanoyl)-3(3-hydroxypalmetoyl)glucosamine
- ModelSEED rxn10957 (USHD_HP; UDP-sugarhydrolase): H2O + UDP-2-3-hydroxyoctadecanoyl-3(3-hydroxypalmetoyl)glucosamine = 2 H+ + UMP + lipidX-HP
